Pathway figure: LncRNA UCA1 promotes development of gastric cancer via the miR-145/MYO6 axis
Paper: LncRNA UCA1 promotes development of gastric cancer via the miR-145/MYO6 axis. An Yang, et al. Cell Mol Biol Lett. 2021;26:33. PMC8268585, F10
Candidate Homo sapiens genes, from OCR of the figure and alias matching: UCA1, MIR145, GC

Caption: Schematic representation of UCA1 mediated GC progression through miR-145/MYO6 pathway
